Ethanol
Oncorhynchus mykiss, Comparative Toxicogenomics Database, MeSH D000431

Ethanol results in decreased activity of protein:
- CYP1A1 (PMID 26275123)
